Reaction: erythromycin A + O2 = formaldehyde + N-Demethyl erythromycin + H2O
Not balanced or not checked.
Compounds:
- erythromycin A (MNXM1363597; chebi:64268), C37H68NO13, charge 1, SMILES CC[C@H]1OC(=O)[C@H](C)[C@@H](O[C@H]2C[C@@](C)(OC)[C@@H](O)[C@H](C)O2)[C@H](C)[C@@H](O[C@@H]2O[C@H](C)C[C@H]([NH+](C)C)[C@H]2O)[C@](C)(O)C[C@@H](C)C(=O)[C@H](C)[C@@H](O)[C@]1(C)O
- O2 (MNXM735438; chebi:15379), O2, charge 0, SMILES O=O
- formaldehyde (MNXM1364673; chebi:16842), CH2O, charge 0, SMILES [H]C([H])=O
- N-Demethyl erythromycin (MNXM168536; sabiorkM:29563)
- H2O (WATER; mnx:WATER), H2O, charge 0, SMILES [H]O[H]

The same reaction in each source database:
- SABIO-RK: O2 + Erythromycin = H2O + Formaldehyde + N-Demethyl erythromycin

Names: unspecific monooxygenase
EC numbers: 1.14.14.1 (unspecific monooxygenase)
Source identifiers: SABIO-RK 13878
MetaNetX MNXR132421
